Roles of lipid droplets-associated proteins (LDAPs) in different CVDs
Lipid droplet-associated proteins: Roles in cardiovascular diseases. Zhongyang Yu, et al. J Lipid Res. 2026 May;67(5). PMC13122323, F2

Schematic diagram of the roles of lipid droplets-associated proteins (LDAPs) in different CVDs. In atherosclerosis, PLIN2 overexpression promotes the formation of foam cells, while PLIN2 deficiency can inhibit lipid accumulation in the cells and prevent the disease. Moreover, CIDE-A knockdown and BSCL2 knockout can lead to hyperlipidemia and furtherly induce atherosclerosis. BSCL2 is also essential for myocardial fatty acid oxidation, and its knockout can accelerate ROS production and finally contribute to cardiomyopathy. In the ischemic heart diseases, PLIN5 knockout can inhibit the level of fatty acid oxidation and this interference can promote ischemic cardiac injury. Similarly, PLIN5 knockout can activate PPAR-α–PGC-1α pathway and reduce lipid accumulation. In contrast, ABDH5 knockout can increase lipid accumulation. Both decline and increase of lipid droplets can cause heart failure. In addition, BSCL2 deletion can activate ATGL and reduce fatty acid in cardiomyocytes and contribute to heart failure

Automatic matches of the figure's words to Homo sapiens gene names (unchecked): PLIN2, PLIN5, BSCL2, ABHD5, PPARA
